MNXR146992: primary_alcohol:NAD+ oxidoreductase

Reaction: NADH (MNXM10) + an aldehyde (MNXM277) = Primary alcohol (MNXM730356) + NAD(+) (MNXM8)
Not balanced or not checked.
Compounds:
- NADH (MNXM10; chebi:57945), C21H27N7O14P2, charge -2, SMILES NC(=O)C1=CN([C@@H]2O[C@H](COP(=O)([O-])OP(=O)([O-])OC[C@H]3O[C@@H](N4C=NC5=C4N=CN=C5N)[C@H](O)[C@@H]3O)[C@@H](O)[C@H]2O)C=CC1
- an aldehyde (MNXM277; chebi:17478), CHO*, charge 0, SMILES [*]C=O
- Primary alcohol (MNXM730356; keggC:C00226), CH3O*, charge 0, SMILES [*]CO
- NAD(+) (MNXM8; chebi:57540), C21H26N7O14P2, charge -1, SMILES NC(=O)C1=CC=C[N+]([C@@H]2O[C@H](COP(=O)([O-])OP(=O)([O-])OC[C@H]3O[C@@H](N4C=NC5=C4N=CN=C5N)[C@H](O)[C@@H]3O)[C@@H](O)[C@H]2O)=C1
EC numbers: 1.1.1.1 (alcohol dehydrogenase); 1.1.1.71 (alcohol dehydrogenase [NAD(P)(+)])

The same reaction in each source database:
- KEGG R00623 (primary_alcohol:NAD+ oxidoreductase): Primary alcohol + NAD+ <=> Aldehyde + NADH + H+
